Organism: Mus musculus
Source: miRTarBase
Content: experimentally tested microRNA to target interactions; genes are those of the organism named

Weak evidence from HITS-CLIP聽, PMID 24038734 (2):
Ankrd69, Fut1

microRNA: hsa-miR-4327
